Biotransformation rule bt0322: cis-2-ene-CoA thioester -> Isohexenyl-glutaconyl-CoA (EAWAG-BBD)

Aerobic Likelihood: Neutral
EAWAG-BBD Reaction(s):
- cis-Geranyl-CoA (CC(C)=CCC\C(C)=C/C(=O)SCCNC(=O)CCNC(=O)C(O)C(C)(C)COP(O)(=O)OP(O)(=O)OCC1OC(C(O)C1OP(O)(O)=O)n1cnc2c(N)ncnc12) + CO2 => Isohexenyl-glutaconyl-CoA (CC(C)=CCC\C(CC([O-])=O)=C/C(=O)SCCNC(=O)CCNC(=O)C(O)C(C)(C)COP(O)(=O)OP(O)(=O)OCC1OC(C(O)C1OP(O)(O)=O)n1cnc2c(N)ncnc12) + H+; catalysed by geranyl-CoA carboxylase (EC 6.4.1.5); reference: Hoschle B, Jendrossek D. Microbiology (2005) 151(Pt 7): 2277-83.
Comments:
CoA ligation to the terminal carboxyl group occurs prior to carboxylation but is bypassed in this rule for simplification.
Enzymes whose known reactions match this rule in silico (enviLink): geranoyl-CoA carboxylase (EC 6.4.1.5).